# indole-3-carboxylate decarboxylase
EC 4.1.1.92
Class: Lyases > Carbon-carbon lyases > Carboxy-lyases
Systematic name: indole-3-carboxylate carboxy-lyase

## Reaction
indole-3-carboxylate = indole + CO2

## Reactions in KEGG
Indole-3-carboxylate <=> Indole + CO2 (R09488)

## Substrates
indole-3-carboxylate

## Products
indole; CO2

## Comment
Activated by Zn2+, Mn2+ or Mg2+.

## History
EC 4.1.1.92 created 2011

## References
Yoshida T et al. Novel reversible indole-3-carboxylate decarboxylase catalyzing nonoxidative decarboxylation. Biosci Biotechnol Biochem 66:2388-94 (2002) PMID:12506977
